microRNA: mmu-miR-654-3p
Species: Mus musculus
Database: miRTarBase
Content: experimentally tested microRNA to target interactions; genes are those of the organism named

Weak evidence from HITS-CLIP, PMID 19536157 (1):
Gfra2

Weak evidence from HITS-CLIP, PMID 21258322 (6):
- Sike1 (suppressor of IKBKE 1)
- Fzd7 (frizzled class receptor 7)
- Lactb2 (lactamase, beta 2)
- Dpy19l1 (dpy-19 like C-mannosyltransferase 1)
- Tmprss3 (transmembrane protease, serine 3)
- Kcnip3 (Kv channel interacting protein 3, calsenilin)

Weak evidence from HITS-CLIP, PMID 23142080 (2):
- Crebzf (CREB/ATF bZIP transcription factor)
- Slc16a1 (solute carrier family 16 (monocarboxylic acid transporters), member 1)

Weak evidence from HITS-CLIP, PMID 23597149 (1):
- Bcl2l11 (BCL2 like 11)

Weak evidence from HITS-CLIP, PMID 25083871 (3):
- Tnrc6c (trinucleotide repeat containing 6c)
- Utp6 (UTP6 small subunit processome component)
- Cxcr4 (C-X-C motif chemokine receptor 4)
